Protein: FOXM1 (forkhead box M1)
Organism: Homo sapiens
Source: PhosphoSitePlus regulatory sites
Protein type: DNA-binding; Transcription factor
UniProt: Q08050-2

Modified sites with a known effect (30):
- S25 phosphorylation: LPVQNAPsETSEEEP | function: molecular association, regulation; intracellular localization | process: carcinogenesis, induced; cell motility, induced; cell differentiation, induced; transcription, induced; signaling pathway regulation | other binding: DNA (induced) | note: regulates Interferon signaling | PMID 37968723
- K63 acetylation: CKFPAGIkIINHPTM | function: activity, induced; protein stabilization; molecular association, regulation; phosphorylation | process: carcinogenesis, induced; cell growth, induced; transcription, induced | other binding: DNA (effect not reported) | PMID 27542221
- K201 sumoylation: GLGSRSIkQEMEEKE | function: protein degradation | process: transcription, inhibited | PMID 25533473
- K218 sumoylation: HLEQRQVkVEEPSRP | function: protein degradation; ubiquitination; intracellular localization | process: cell cycle regulation; cell growth, inhibited; transcription, inhibited | PMID 24362530
- S251 phosphorylation: MIQFAINsTERKRMT | domain Forkhead | function: molecular association, regulation; phosphorylation | process: cell cycle regulation; transcription, induced | protein binding: CBP (induced) | note: increases phosphorylation of FOXM1 T596 by CDK1 in vivo and in vitro | PMID 19737929
- S331 phosphorylation: FKPLDPGsPQLPEHL | function: activity, induced; molecular association, regulation | process: cell growth, induced | protein binding: PIN1 (induced) | PMID 26279295
- K341 sumoylation: LRRNMTIkTELPLGA | function: protein degradation | process: transcription, inhibited | PMID 25533473
- S361 phosphorylation: PLLPRVSsYLVPIQF | function: protein stabilization | process: transcription, induced | note: plays a role in the DNA damage/checkpoint signaling | PMID 17101782
- K422 acetylation: KRVRIAPkVLLAEEG | function: activity, induced; protein stabilization; molecular association, regulation; phosphorylation | process: carcinogenesis, induced; cell growth, induced; transcription, induced | other binding: DNA (effect not reported) | PMID 27542221
- K440 acetylation: LSSAGPGkEEKLLFG | function: activity, induced; protein stabilization; molecular association, regulation; phosphorylation | process: carcinogenesis, induced; cell growth, induced; transcription, induced | other binding: DNA (effect not reported) | PMID 27542221
- K445 sumoylation: LLPVQTIkEEEIQPG | function: protein degradation | process: transcription, inhibited | PMID 25533473
- K460 sumoylation: LLPVQTIkEEEIQPG | function: protein degradation; ubiquitination; intracellular localization | process: cell cycle regulation; cell growth, inhibited; transcription, inhibited | PMID 24362530
- K463 sumoylation: PHLARPIkVESPPLE | function: protein degradation | process: transcription, inhibited | PMID 25533473
- S474 phosphorylation: PPLEEWPsPAPSFKE | function: ubiquitination | PMID 26912724
- K478 sumoylation: PHLARPIkVESPPLE | function: protein degradation; ubiquitination; intracellular localization | process: cell cycle regulation; cell growth, inhibited; transcription, inhibited | PMID 24362530
- K480 sumoylation: PSPAPSFkEESSHSW | function: protein degradation | process: transcription, inhibited | PMID 25533473
- K495 sumoylation: PSPAPSFkEESSHSW | function: protein degradation; ubiquitination; intracellular localization | process: cell cycle regulation; cell growth, inhibited; transcription, inhibited | PMID 24362530
- T596 phosphorylation: ETLPISStPSKSVLP | function: molecular association, regulation | process: transcription, induced | protein binding: CBP (induced) | PMID 15024056
- T600 phosphorylation: EVGGPFKtPIKETLP | function: molecular association, regulation; protein stabilization | process: cell cycle regulation; transcription, induced | protein binding: CDC25A (induced) | PMID 22094256; 23240008; 33657372
- K603 acetylation: GPFKTPIkETLPISS | function: activity, induced; protein stabilization; molecular association, regulation; phosphorylation | process: carcinogenesis, induced; cell growth, induced; transcription, induced | other binding: DNA (effect not reported) | PMID 27542221
- T611 phosphorylation: ETLPISStPSKSVLP | function: molecular association, regulation; protein stabilization | process: cell cycle regulation; transcription, induced | protein binding: CDC25A (induced) | PMID 22094256; 23240008
- K614 acetylation: PISSTPSkSVLPRTP | function: activity, induced; protein stabilization; molecular association, regulation; phosphorylation | process: carcinogenesis, induced; cell growth, induced; transcription, induced | other binding: DNA (effect not reported) | PMID 27542221
- T620 phosphorylation: SKSVLPRtPESWRLT | function: protein stabilization | process: cell cycle regulation; transcription, induced | PMID 22094256; 23240008
- T627 phosphorylation: TPESWRLtPPAKVGG | function: protein stabilization | process: transcription, induced | PMID 22094256
- S638 phosphorylation: KVGGLDFsPVQTSQG | function: protein stabilization | process: transcription, induced | PMID 22094256
- S672 phosphorylation: QSAPPLEsPQRLLSS | function: protein stabilization | process: transcription, induced | PMID 22094256
- S704 phosphorylation: IDVPKPGsPEPQVSG | function: activity, induced; molecular association, regulation; protein stabilization | process: cell growth, induced; transcription, induced | protein binding: PIN1 (induced) | PMID 22094256; 26279295
- S724 phosphorylation: SKILLDIsFPGLDED | function: sumoylation; intracellular localization | process: cell cycle regulation; transcription, induced | note: inhibits FOXM1iso2 sumoylation, induces nuclear localization | PMID 25533473
- S730 phosphorylation: VLDTMNDsLSKILLD | process: cell cycle regulation; transcription, induced | note: orderly mitotic progression | PMID 19160488
- S739 phosphorylation: SKILLDIsFPGLDED | process: cell cycle regulation; transcription, induced | note: orderly mitotic progression | PMID 19160488
